DDX55: innate immunity interactions
Curated in InnateDB. Organism: Homo sapiens.

APP physically associates with DDX55 (physical association). protein array, PMID 21832049